L-methionine biosynthesis via salvage pathway in Escherichia coli O81 (strain ED1a)

Class: Amino-acid biosynthesis

Sub-pathway: S-methyl-5-thio-alpha-D-ribose 1-phosphate from S-methyl-5'-thioadenosine (hydrolase route)
Step 1 of 2: 5'-methylthioadenosine/S-adenosylhomocysteine nucleosidase, gene mtnN (ECED1_0166), UniProt B7MP21, EC 3.2.2.9
  S-adenosyl-L-homocysteine + H2O = S-(5-deoxy-D-ribos-5-yl)-L-homocysteine + adenine [RHEA:17805]
  S-methyl-5'-thioadenosine + H2O = 5-(methylsulfanyl)-D-ribose + adenine [RHEA:13617]
  5'-deoxyadenosine + H2O => 5-deoxy-D-ribose + adenine [RHEA:29859]
  Function: Catalyzes the irreversible cleavage of the glycosidic bond in both 5'-methylthioadenosine (MTA) and S-adenosylhomocysteine (SAH/AdoHcy) to adenine and the corresponding thioribose, 5'-methylthioribose and S-ribosylhomocysteine, respectively. Also cleaves 5'-deoxyadenosine, a toxic by-product of radical S-adenosylmethionine (SAM) enzymes, into 5-deoxyribose and adenine. Thus, is required for in vivo function of the radical SAM enzymes biotin synthase and lipoic acid synthase, that are inhibited by 5'-deoxyadenosine accumulation.
  Evidence for the pathway: by sequence model
